zoniporide
organism not stated, Comparative Toxicogenomics Database, MeSH C424422

Zoniporide results in decreased activity of protein:
- SLC9A1 (PMID 11259552)

Interactions in context:
- zoniporide binds to and results in decreased activity of SLC9A1 protein (PMID 17356886)
